A biosynthetic gene cluster
Organism: Paenibacillus polymyxa (NCBI taxon 1406)
Biosynthetic class: ribosomal, RiPP (RiPP type Lanthipeptide)
Locus: JX679672.1
Annotation: completeness unknown, quality questionable.

Genes, in cluster order
- paeA (AFW17838.1): PaeA. predicted role: biosynthetic, additional; domains TIGR03731
- paeF (AFW17839.1): PaeF. predicted role: transport
- paeE (AFW17840.1): PaeE
- paeG (AFW17841.1): PaeG
- paeB (AFW17835.1): PaeB. predicted role: biosynthetic; domains Lant_dehydr_N, Lanthipeptide_LanB_RRE, Lant_dehydr_C
- paeT (AFW17836.1): PaeT. predicted role: transport
- paeC (AFW17837.2): PaeC. predicted role: biosynthetic; domains LANC_like

References: PMID 23167271

This cluster makes paenicidin A (MIBiG BGC0000541).

Compounds
- paenicidin A: bioactivity: antibacterial